Organism: Streptococcus uberis (strain ATCC BAA-854 / 0140J)

Sub-pathway: NAD(+) from deamido-NAD(+) (ammonia route)
Step 1 of 1: NH(3)-dependent NAD(+) synthetase, gene nadE (SUB1409), UniProt B9DV66, EC 6.3.1.5
  deamido-NAD(+) + NH4(+) + ATP = AMP + diphosphate + NAD(+) + H(+) [RHEA:21188]
  Function: Catalyzes the ATP-dependent amidation of deamido-NAD to form NAD. Uses ammonia as a nitrogen source.
  Evidence for the pathway: by sequence model

Pathway: NAD(+) biosynthesis (cofactor biosynthesis) in Streptococcus uberis (strain ATCC BAA-854 / 0140J).
